6,7-dimethyl-8-ribityllumazine synthase (6,7-dimethyl-8-ribityllumazine synthase, chloroplastic, At2g44050, UniProt O80575)

Organism: Arabidopsis thaliana
EC: 2.5.1.78

Reactions catalysed
5-Amino-6-(D-ribitylamino)uracil + L-3,4-Dihydroxybutan-2-one 4-phosphate => 6,7-Dimethyl-8-(1-D-ribityl)lumazine + 2 Water + Phosphate

Function
Catalyzes the formation of 6,7-dimethyl-8-ribityllumazine by condensation of 5-amino-6-(D-ribitylamino)uracil with 3,4-dihydroxy-2-butanone 4-phosphate. This is the penultimate step in the biosynthesis of riboflavin (By similarity).